Signaling without Wnt (Canonical) ( Xenopus axis formation Wnt signaling pathway Diagram )
Source: INOH, through Pathway Commons. Organism: Homo sapiens.
The pairs below are inferred automatically from reactions and complexes. Any citations are for those, not for the pair itself. Where INOH names a whole class, such as kinases, every member is listed, tested or not.

Network:
Found in complexes with one another: LEF1, TLE1.
Found in complexes with one another: LEF1, TLE2.
Found in complexes with one another: LEF1, TLE3.
Found in complexes with one another: LEF1, TLE4.
Found in complexes with one another: TCF7, TLE1.
Found in complexes with one another: TCF7, TLE2.
Found in complexes with one another: TCF7, TLE3.
Found in complexes with one another: TCF7, TLE4.
Found in complexes with one another: TCF7L1, TLE1.
Found in complexes with one another: TCF7L1, TLE2.
Found in complexes with one another: TCF7L1, TLE3.
Found in complexes with one another: TCF7L1, TLE4.
Found in complexes with one another: TCF7L2, TLE1.
Found in complexes with one another: TCF7L2, TLE2.
Found in complexes with one another: TCF7L2, TLE3.
Found in complexes with one another: TCF7L2, TLE4.

Genes (8): LEF1, TCF7, TCF7L1, TCF7L2, TLE1, TLE2, TLE3, TLE4